Lipid IV(A) biosynthesis in Trichlorobacter lovleyi (strain ATCC BAA-1151 / DSM 17278 / SZ) (Geobacter lovleyi)

Class: Glycolipid biosynthesis

Sub-pathway: lipid IV(A) from (3R)-3-hydroxytetradecanoyl-[acyl-carrier-protein] and UDP-N-acetyl-alpha-D-glucosamine
Step 1 of 6: Acyl-[acyl-carrier-protein]--UDP-N-acetylglucosamine O-acyltransferase, gene lpxA (Glov_0764), UniProt B3E4H5, EC 2.3.1.129
  a (3R)-hydroxyacyl-[ACP] + UDP-N-acetyl-alpha-D-glucosamine = a UDP-3-O-[(3R)-3-hydroxyacyl]-N-acetyl-alpha-D-glucosamine + holo-[ACP] [RHEA:67812]
  Location: Cytoplasm
  Evidence for the pathway: by sequence model
